MNXR184154: reaction in the MetaNetX namespace

Reaction: H(+) + 2 Reduced-ferredoxins + pentalen-13-al + O2 = 2 Oxidized-ferredoxins + 1-deoxypentalenate + H2O
Mass and charge balanced.
Compounds:
- H(+) (MNXM1; mnx:PROTON), H, charge 1, SMILES [H+]
- Reduced-ferredoxins (MNXM681091; seedM:cpd28082), Fe2S2*8, charge 5, SMILES [*][*][Fe+2]1([*][*])S[Fe+3]([*][*])([*][*])S1
- pentalen-13-al (MNXM733307; chebi:63244), C15H22O, charge 0, SMILES C[C@@H]1CC[C@H]2C(C=O)=C[C@@H]3CC(C)(C)C[C@@]132
- O2 (MNXM735438; chebi:15379), O2, charge 0, SMILES O=O
- Oxidized-ferredoxins (MNXM588581; seedM:cpd27757), Fe2S2*8, charge 6, SMILES [*][*][Fe+3]1([*][*])S[Fe+3]([*][*])([*][*])S1
- 1-deoxypentalenate (MNXM7995; chebi:68650), C15H21O2, charge -1, SMILES C[C@@H]1CC[C@H]2C(C(=O)[O-])=C[C@@H]3CC(C)(C)C[C@@]132
- H2O (WATER; mnx:WATER), H2O, charge 0, SMILES [H]O[H]

The same reaction in each source database:
- ModelSEED rxn41624: O2 + H+ + Pentalen-13-al + 2 Reduced-ferredoxins = H2O + 1-deoxypentalenate + 2 Oxidized-ferredoxins
